Candidate Homo sapiens genes, from OCR of the figure and alias matching: SIRT4, FOXM1, NLRP3, CTNNB1, CCND1

Caption: FOXM1 may be involved in diabetic nephropathy by regulating signaling pathways such as NF-κB/NLRP3 and Wnt/β-catenin. FOXM1 inhibits diabetic kidney injury by regulating expression of SIRT4 and promotes diabetic kidney tissue repair. FOXM1 activates β-catenin, Cyclin D1 and c-myc genes, inhibits the expression of p21 and p27 and induces metanephric tubule regeneration. FOXM1, forkhead box M1; SIRT4, sirtuin; IP, intraperitoneal; STZ, streptozotocin; I/R, ischemia reperfusion; AKI, Acute kidney injury.
Paper: Role of transcription factor FOXM1 in diabetes and its complications (Review). Baoqing Zhao, et al. Int J Mol Med. 2023 Nov;52(5):101. PMC10542959, F4
Pathway figure: FOXM1 may be involved in diabetic nephropathy by regulating signaling pathways such as NFKB/NLRP3 and Wnt/Beta-catenin
